MNXR179158: Phosphatidylserine decarboxylase proenzyme 1, mitochondrial

Reaction: CO2 (MNXM13) + psetha_BS (MNXM680908) = ps_BS (MNXM732667)
Not balanced or not checked.
Compounds:
- CO2 (MNXM13; chebi:16526), CO2, charge 0, SMILES O=C=O
- psetha_BS (MNXM680908; seedM:cpd29688)
- ps_BS (MNXM732667; seedM:cpd29687)

The same reaction in each source database:
- ModelSEED rxn30191 (Phosphatidylserine decarboxylase proenzyme 1, mitochondrial; PSD1; Phosphatidylserine decarboxylase proenzyme 1; Phosphatidylserine decarboxylase proenzyme 2): H+ + ps_BS = CO2 + psetha_BS
- ModelSEED rxn30192 (Phosphatidylserine decarboxylase proenzyme 2; PSD2; Phosphatidylserine decarboxylase proenzyme 1): H+ + ps_BS = CO2 + psetha_BS
